opn4b (ZFIN:ZDB-GENE-080415-3)
GO-CAM causal activity model. Organism: Danio rerio.

Annotated activities:
- opn4b acts causally upstream of or within G protein-coupled receptor signaling pathway [direct assay: PMID 24678795]
- opn4b has photoreceptor activity [direct assay: PMID 21833582]